YJU2: pathway-derived functional interactions
Reactome functional interaction network. Organism: Homo sapiens.

- YJU2 acts on [catalysis, shared input] CACTIN, DDX41, DHX8, FAM32A, FAM50A, PRKRIP1, PRPF18, SDE2, SLU7, STEEP1.
- YJU2 is acted on by [catalysis, same complex, shared input] ACIN1, ALYREF, AQR, BCAS2, BUD31, CCDC12, CDC40, CDC5L, CHERP, CRNKL1, CTNNBL1, CWC15, CWC22, DDX39B, DDX46, DDX5, DHX15, EFTUD2, EIF4A3, FUS, GTF2F1, GTF2F2, HNRNPA1, HNRNPA2B1, HNRNPA3, HNRNPC, HNRNPD, HNRNPF, HNRNPH1, HNRNPH2, HNRNPK, HNRNPL, HNRNPM, HNRNPR, HNRNPU, HSPA8, ISY1, MTREX, NCBP1, NCBP2, PCBP1, PCBP2, PHF5A, PLRG1, PNN, POLR2A, POLR2B, POLR2C, POLR2D, POLR2E, POLR2F, POLR2G, POLR2H, POLR2I, POLR2J, POLR2K, POLR2L, PPIE, PPIL1, PPIL2, PPIL3, PQBP1, PRCC, PRPF19, PRPF8, PTBP1, PUF60, RBM10, RBM17, RBM22, RBMX, RNPS1, SAP18, SMNDC1, SNRNP200, SNRNP40, SNRPA1, SNRPB, SNRPB2, SNRPD1, SNRPD2, SNRPD3, SNRPE, SNRPF, SNRPG, SNRPN, SNW1, SRRM1, SRRM2, SRRT, SRSF1, SRSF10, SRSF11, SRSF12, SRSF2, SRSF3, SRSF4, SRSF5, SRSF6, SRSF7, SRSF8, SRSF9, TRA2B, U2SURP, WBP11, XAB2, YBX1, ZNF830.
- YJU2 is acted on by [catalysis, shared input] BUD13, CWC27, DDX42, DHX16, GPKOW, MFAP1, RBMX2, RNF113A, SF3A1, SF3A2, SF3A3, SF3B1, SF3B2, SF3B3, SF3B4, SF3B5, SF3B6, SNIP1.
- YJU2 is functionally linked, without direction, to [same complex, shared input] CASC3, CWC25, DHX35, DHX38, GPATCH1, MAGOH, MAGOHB, NSRP1, PPIG, PPIL4, PPWD1, RBM8A, SYF2, UPF3B, WDR70.